EC 1.14.11.67: [histone H3]-trimethyl-L-lysine4 demethylase (BRENDA) (part 2 of 6)
Reaction: a [histone H3]-N6,N6,N6-trimethyl-L-lysine4 + 3 2-oxoglutarate + 3 O2 = a [histone H3]-L-lysine4 + 3 succinate + 3 formaldehyde + 3 CO2

Substrates and products:
- JMJD2A also demethylates histone H3 dimethylated or trimethylated at lysine 9 and lysine 36, by means of an N-terminal catalytic domain, as well as peptides from H4K20me3, recognized through its tudor domains. The hybrid tudor domains at the C terminus of JMJD2A are necessary for the demethylation activity of JMJD2A in vivo. H3K4me3 and H4K20me3 are recognized with similar affinities by JMJD2A, binding structures, overview. Two other amino acids of JMJD2A, Tyr942 and Thr968, involved in weaker intermolecular hydrogen bonds, selectively contact one peptide and not the other. The hydroxyl group of Thr968 in the wild-type structure forms a hydrogen bond with the guanido group of H4K20me3 Arg23 but does not contact H3K4me3. Tyr942 and Thr968 are not essential for the tight binding of JMJD2A to H3K4me3 and H4K20me3; Homo sapiens [Lee 2008]
- demethylase activity of dJMJD2(1)/CG15835 depends on the JmjC domain. No activity with H3K4me3 and H3K27me3 by dJMJD2(1)/CG15835 and dJMJD2(2)/CG33182; Drosophila melanogaster [Lloret-Llinares 2008a]
- no activity with H3K4me1; Drosophila melanogaster, Caenorhabditis elegans [Lan 2008]
- no activity with [histone H3]-N6,N6,N6-trimethyl-L-lysine4, [histone H3]-N6,N6-dimethyl-L-lysine9, [histone H3]-N6,N6-dimethyl-L-lysine27 and [histone H3]-N6,N6-dimethyl-L-lysine36; Mus musculus [Ciccone 2009]
- no activity with [histone H3]-N6,N6-dimethyl-L-lysine9, [histone H3]-N6,N6-dimethyl-L-lysine27, spermine, spermidine, and putrescine; Arabidopsis thaliana [Spedaletti 2008a, Spedaletti 2008b]
- no activity with monomethylated H3K4; Caenorhabditis elegans, Homo sapiens [Nishibuchi 2014, Horton 2016]
- the enzyme JMJ703 is specific for H3K4me3/me2/me1 residues, no activity on H3K9me3/2/1, H3K27me3/2/1 and H3K36me3/2/1; Oryza sativa Japonica Group [Cui 2013]
- the enzyme does not demethylate [histone H3]-N6-methyl-L-lysine4; Homo sapiens [Iwase 2007]
- the enzyme is active on H3 trimethylated at K4 and dimethylated at K36 (EC 1.14.11.27), it might preferentially demethylate H3 trimethylated at K4; Mus musculus [Polytarchou 2008]
- the enzyme shows no activity with histone H3 N6,N6-dimethyl-L-lysine4 and histone H3 N6-methyl-L-lysine4; Arabidopsis thaliana, Arabidopsis thaliana Col-0 [Shen 2014]
- the recombinant enzyme is specific for H3K4me1/2/3 in vitro, no activity of FLAG:HA-tagged JmjN-JmjC-zinc finger region to demethylate H3K9me1/2/3, or H3K36me1/2/3. Binding affinities of c-JMJ703 to H3K4 peptides with mono-, di-, or trimethylation, overview; Oryza sativa [Chen 2013]
- [acetylated histone H3 21mer]-N6,N6,N6-trimethyl-L-lysine4 + 2-oxoglutarate + O2 -> [acetylated histone H3 21mer]-N6,N6-dimethyl-L-lysine4 + succinate + formaldehyde + CO2; Homo sapiens [Longbotham 2019]
- [acetylated histone H3 21mer]-N6,N6-dimethyl-L-lysine4 + 2-oxoglutarate + O2 -> [acetylated histone H3 21mer]-N6-methyl-L-lysine4 + succinate + formaldehyde + CO2; Homo sapiens [Longbotham 2019]
- [histone H3 N-terminal 13mer] N6,N6,N6-trimethyl-L-lysine4 + 2-oxoglutarate + O2 -> [histone H3 N-terminal 13mer] N6,N6-dimethyl-L-lysine4 + succinate + formaldehyde + CO2 (H3 residue Q5 is critical for substrate recognition by KDM5A); Homo sapiens [Petronikolou 2020]
- [histone H3 N-terminal 18mer mutant K14A/R17A/K18A] N6,N6,N6-trimethyl-L-lysine4 + 2-oxoglutarate + O2 -> [histone H3 N-terminal 18mer mutant K14A/R17A/K18A] N6,N6-dimethyl-L-lysine4 + succinate + formaldehyde + CO2 (H3 residue Q5 is critical for substrate recognition by KDM5A); Homo sapiens [Petronikolou 2020]
- [histone H3 N-terminal 18mer mutant K14ac/K18ac] N6,N6,N6-trimethyl-L-lysine4 + 2-oxoglutarate + O2 -> [histone H3 N-terminal 18mer mutant K14ac/K18ac] N6,N6-dimethyl-L-lysine4 + succinate + formaldehyde + CO2 (H3 residue Q5 is critical for substrate recognition by KDM5A); Homo sapiens [Petronikolou 2020]
- [histone H3 N-terminal 18mer] N6,N6,N6-trimethyl-L-lysine4 + 2-oxoglutarate + O2 -> [histone H3 N-terminal 18mer] N6,N6-dimethyl-L-lysine4 + succinate + formaldehyde + CO2 (H3 residue Q5 is critical for substrate recognition by KDM5A); Homo sapiens [Petronikolou 2020]
- [histone H3 N-terminal 21mer mutant K9A] N6,N6,N6-trimethyl-L-lysine4 + 2-oxoglutarate + O2 -> [histone H3 N-terminal 21mer mutant K9A] N6,N6-dimethyl-L-lysine4 + succinate + formaldehyde + CO2 (H3 residue Q5 is critical for substrate recognition by KDM5A); Homo sapiens [Petronikolou 2020]
- [histone H3 N-terminal 21mer mutant Q5A] N6,N6,N6-trimethyl-L-lysine4 + 2-oxoglutarate + O2 -> [histone H3 N-terminal 21mer mutant Q5A] N6,N6-dimethyl-L-lysine4 + succinate + formaldehyde + CO2 (H3 residue Q5 is critical for substrate recognition by KDM5A); Homo sapiens [Petronikolou 2020]
- [histone H3 N-terminal 21mer mutant R2A] N6,N6,N6-trimethyl-L-lysine4 + 2-oxoglutarate + O2 -> [histone H3 N-terminal 21mer mutant R2A] N6,N6-dimethyl-L-lysine4 + succinate + formaldehyde + CO2 (H3 residue Q5 is critical for substrate recognition by KDM5A); Homo sapiens [Petronikolou 2020]
- [histone H3 N-terminal 21mer mutant R8A] N6,N6,N6-trimethyl-L-lysine4 + 2-oxoglutarate + O2 -> [histone H3 N-terminal 21mer mutant R8A] N6,N6-dimethyl-L-lysine4 + succinate + formaldehyde + CO2 (H3 residue Q5 is critical for substrate recognition by KDM5A); Homo sapiens [Petronikolou 2020]
- [histone H3 N-terminal 21mer mutant T3A] N6,N6,N6-trimethyl-L-lysine4 + 2-oxoglutarate + O2 -> [histone H3 N-terminal 21mer mutant T3A] N6,N6-dimethyl-L-lysine4 + succinate + formaldehyde + CO2 (H3 residue Q5 is critical for substrate recognition by KDM5A); Homo sapiens [Petronikolou 2020]
- [histone H3 N-terminal 21mer mutant T6A] N6,N6,N6-trimethyl-L-lysine4 + 2-oxoglutarate + O2 -> [histone H3 N-terminal 21mer mutant T6A] N6,N6-dimethyl-L-lysine4 + succinate + formaldehyde + CO2 (H3 residue Q5 is critical for substrate recognition by KDM5A); Homo sapiens [Petronikolou 2020]
- [histone H3 N-terminal 21mer mutant T6S] N6,N6,N6-trimethyl-L-lysine4 + 2-oxoglutarate + O2 -> [histone H3 N-terminal 21mer mutant T6S] N6,N6-dimethyl-L-lysine4 + succinate + formaldehyde + CO2 (H3 residue Q5 is critical for substrate recognition by KDM5A); Homo sapiens [Petronikolou 2020]
- [histone H3 N-terminal 21mer mutant T6V] N6,N6,N6-trimethyl-L-lysine4 + 2-oxoglutarate + O2 -> [histone H3 N-terminal 21mer mutant T6V] N6,N6-dimethyl-L-lysine4 + succinate + formaldehyde + CO2 (H3 residue Q5 is critical for substrate recognition by KDM5A); Homo sapiens [Petronikolou 2020]
- [histone H3 N-terminal 21mer] N6,N6,N6-trimethyl-L-lysine4 + 2-oxoglutarate + O2 -> [histone H3 N-terminal 21mer] N-terminal N6,N6-dimethyl-L-lysine4 + succinate + formaldehyde + CO2 (H3 residue Q5 is critical for substrate recognition by KDM5A); Homo sapiens [Petronikolou 2020]
- [histone H3] N6,N6,N6-trimethyl-L-lysine4 + 2-oxoglutarate + O2 -> [histone H3] N6,N6-dimethyl-L-lysine4 + succinate + formaldehyde + CO2 (H3 residue Q5 is critical for substrate recognition by KDM5A); Homo sapiens [Petronikolou 2020]
- [histone H3]-N6,N6,N6-trimethyl-L-lysine4 + 3 2-oxoglutarate + 3 O2 -> [histone H3]-L-lysine4 + 3 succinate + 3 formaldehyde + 3 CO2; Drosophila melanogaster, Homo sapiens [Kavi 2009, Lopez-Bigas 2008]
- [histone H3]-N6,N6,N6-trimethyl-L-lysine4 + 3 2-oxoglutarate + 3 O2 -> [histone H3]-L-lysine4 + 3 succinate + 3 formaldehyde + 3 CO2 (JMJD2A has the unique property of binding trimethylated peptides from histone sequences, H3K4me3 through itstandem hybrid tudor domains. JMJD2A Asp945 and Asp940 interact with Arg2 of the H3K4me3 peptide, but not with H4K20me3. Asn940 forms hydrogen bonds with the backbone amide and hydroxyl groups of H3K4me3 Thr3); Homo sapiens [Lee 2008]
- [histone H3]-N6,N6-dimethyl-L-lysine36 + 2 2-oxoglutarate + 2 O2 -> [histone H3]-L-lysine36 + 2 succinate + 2 formaldehyde + 2 CO2 (dJMJD2(1)/CG15835 and dJMJD2(2)/CG33182 demethylate both H3K9me3 and H3K36me3); Drosophila melanogaster [Lloret-Llinares 2008a]
- [histone H3]-N6,N6-dimethyl-L-lysine4 + 2 2-oxoglutarate + 2 O2 -> [histone H3]-L-lysine4 + 2 succinate + 2 formaldehyde + 2 CO2; Mus musculus [Dey 2008]
- [histone H3]-N6,N6-dimethyl-L-lysine9 + 2 2-oxoglutarate + 2 O2 -> [histone H3]-L-lysine9 + 2 succinate + 2 formaldehyde + 2 CO2 (dJMJD2(1)/CG15835 and dJMJD2(2)/CG33182 demethylate both H3K9me3 and H3K36me3); Drosophila melanogaster [Lloret-Llinares 2008a]
- [histone-H3]-dimethyllysine4 + 2-oxoglutarate + O2 -> ? (RBP2 is a demethylase that specifically catalyzes demethylation. RBP2 displayes robust H3K4 demethylase activity against H3K4me3 and me2, resulting in 80%-90% demethylation of the modified substrate, but fails to catalyze removal of the me1 modification state. The enzyme is capable of processively demethylating the H3K4me3 and me2 modifications to the unmodified state); Mus musculus [Klose 2007]
- [histone-H3]-dimethyllysine4 + 2-oxoglutarate + O2 -> ? (recombinant PLU-1 can only demethylate H3K4me3 and H3K4me2 when analyzed in vitro); Homo sapiens [Yamane 2007]
- [histone-H3]-trimethyllysine4 + 2-oxoglutarate + O2 -> ? (RBP2 is a demethylase that specifically catalyzes demethylation. RBP2 displayes robust H3K4 demethylase activity against H3K4me3 and me2, resulting in 80%-90% demethylation of the modified substrate, but fails to catalyze removal of the me1 modification state. The enzyme is capable of processively demethylating the H3K4me3 and me2 modifications to the unmodified state); Mus musculus [Klose 2007]
- [histone-H3]-trimethyllysine4 + 2-oxoglutarate + O2 -> ? (recombinant PLU-1 can only demethylate H3K4me3 and H3K4me2 when analyzed in vitro); Homo sapiens [Yamane 2007]
- ARTK(me3)QTARKS + 2-oxoglutarate + O2 -> ARTK(me2)QTARKS + succinate + formaldehyde + CO2; Arabidopsis thaliana [Yang 2012]
- histone H3 N6,N6,N6-trimethyl-L-lysine4 + 2-oxoglutarate + O2 -> histone H3 N6,N6-dimethyl-L-lysine4 + succinate + formaldehyde + CO2; Oryza sativa Japonica Group [Yokoo 2014]
- histone H3 N6,N6,N6-trimethyl-L-lysine4 + 2-oxoglutarate + O2 -> histone H3 N6,N6-dimethyl-L-lysine4 + succinate + formaldehyde + CO2 (specific for); Arabidopsis thaliana, Arabidopsis thaliana Col-0 [Shen 2014]
- histone H3 N6,N6,N6-trimethyl-L-lysine4 + 2-oxoglutarate + O2 -> histone H3 N6,N6-dimethyl-L-lysine4 + succinate + formaldehyde + CO2 (yeast Jhd2 demethylates histone H3 Lys4 near the rDNA locus); Saccharomyces cerevisiae [Ryu 2014]
- trimethyl-histone 3 L-lysine 36 + alpha-ketoglutarate + O2 -> dimethyl-histone 3 L-lysine 36 + ?; Drosophila melanogaster [Lloret-Llinares 2008a]

Cofactors:
- FAD; Mus musculus [Ciccone 2009]
- FAD (required); Homo sapiens [El Mansouri 2014]

Metals and ions:
- Fe2+ (0.05 mM used in assay conditions); Homo sapiens, Arabidopsis thaliana [Longbotham 2019, Yang 2010]
- Fe2+ (activates, required); Drosophila melanogaster [Lloret-Llinares 2008a]
- Fe2+ (dependent on); Homo sapiens [Xiao 2015]
- Fe2+ (dependent on, active site bound, required for activity); Homo sapiens [Bavetsias 2016]
- Fe2+ (required); Drosophila melanogaster, Mus musculus, Homo sapiens [Lee 2009, Janzer 2012, El Mansouri 2014]
- Fe2+ (required essential for the demethylase activity in vivo. Conserved key residues, H394, E396, and H482, chelate Fe(II) in the active site through their hydrophilic side chains); Oryza sativa [Chen 2013]
- Fe2+ (required for acatalysis); Homo sapiens [Tumber 2017]
- Fe2+ (required for activity); Arabidopsis thaliana [Yang 2012]
- Fe2+ (required for catalysis); Saccharomyces cerevisiae, Homo sapiens, Mus musculus, Caenorhabditis elegans [Ryu 2014, Tumber 2017, Zhao 2016, Yu 2017, Nishibuchi 2014, Horton 2016, Soloveychik 2016]
- Iron (iron-dependent dioxygenase); Homo sapiens [Xiang 2007]
- K+ (50 mM used in assay conditions); Homo sapiens [Longbotham 2019]

Activators (+):
- interleukin-1beta enhances recruitment of LSD1 to mPGES-1 promoter; Homo sapiens [El Mansouri 2014]
- ascorbate (required); Drosophila melanogaster, Homo sapiens [Lee 2009, Xiao 2015]
- glycerol (50% increase of activity in the presence of 30% (v/v) glycerol as compared to that in the presence of 0-10% (v/v) glycerol); Arabidopsis thaliana [Spedaletti 2008a, Spedaletti 2008b]
- histone H3 (the in vitro demethylase activity of the enzyme is allosterically enhanced by binding of its product, unmodified histone H3 peptides, to its PHD1 reader domain); Homo sapiens [Longbotham 2019]
- N-oxalylglycine (required, essential for the demethylase activity in vivo); Oryza sativa [Chen 2013]

Inhibitors (-):
- discovery and synthesis of N-substituted 4-(pyridin-2-yl)thiazole-2-amine derivatives and their subsequent optimization, guided by structure-based design, to give 8-(1H-pyrazol-3-yl)pyrido[3,4-d]pyrimidin-4(3H)-ones, a series of potent JmjC histone N-methyl lysine demethylase (KDM) inhibitors which bind to Fe(II) in the active site. No inhibition by 4-(pyridin-2-yl)thiazol-2-amine; discovery and synthesis of N-substituted 4-(pyridin-2-yl)thiazole-2-amine derivatives and their subsequent optimization, guided by structure-based design, to give 8-(1H-pyrazol-3-yl)pyrido[3,4-d]pyrimidin-4(3H)-ones, a series of potent JmjC histone N-methyl lysine demethylase (KDM) inhibitors which bind to Fe(II) in the active site. No inhibition by 4-(pyridin-2-yl)thiazol-2-amine, 4-((methyl((1-(4-oxo-3,4-dihydropyrido[3,4-d]pyrimidin-8-yl)-1H-pyrazol-4-yl)methyl)amino)methyl)benzonitrile, and 4-((methyl(2-(1-(4-oxo-3,4-dihydropyrido[3,4-d]pyrimidin-8-yl)-1H-pyrazol-4-yl)ethyl)amino)methyl)benzonitrile, poor inhibition by 8-((4-phenylpiperazin-1-yl)methyl)pyrido[3,4-d]pyrimidin-4(3H)-one; Homo sapiens [Bavetsias 2016]
- structural characterization of the linked JmjN-JmjC domain for the KDM5 family for the design of KDM5 demethylase inhibitors with improved potency and selectivity; structural characterization of the linked JmjN-JmjC domain for the KDM5 family for the design of KDM5 demethylase inhibitors with improved potency and selectivity; structural characterization of the linked JmjN-JmjC domain for the KDM5 family for the design of KDM5 demethylase inhibitors with improved potency and selectivity, hypothetical modeling of the N-terminal half of KDM5, overview; Homo sapiens [Horton 2016]
- the fly Myc homologue is found to interact with the JmjC domain of KDM5/ Lid/Jarid1 and this interaction abrogates the demethylase activity of KDM5/Lid; Drosophila melanogaster [Lan 2008]
- (3-phenyl-1-(p-tolyl)-1H-pyrazol-4-yl)(4-(2-(pyrrolidin-1-yl) ethyl)piperazin-1-yl) methanone; Homo sapiens [Zhao 2020]
- (E)-2-((3-(4-(dimethylamino)but-2-enamido)-phenyl)(2-(piperidin-1-yl)ethoxy)methyl)thieno[3,2-b]pyridine-7-carboxylic acid; Homo sapiens [Horton 2018]
- (R)-2-(1-(1-benzoylpiperidin-3-yl)-1H-1,2,3-triazol-4-yl)isonicotinic acid; Homo sapiens [Bavetsias 2016]
- 1-(2-methoxyphenyl)-N-(2-methyl-2-morpholinopropyl)-3-phenyl-1H-pyrazole-4-carboxamide; Homo sapiens [Zhao 2020]
- 1-(3-(ethylsulfonyl)phenyl)-2-(4-(pyridin-2-yl)thiazol-2-yl)ethan-1-one; Homo sapiens [Bavetsias 2016]
- 1-(3-(methylsulfonyl)phenyl)-2-(4-(pyridin-2-yl)thiazol-2-yl)ethan-1-one; Homo sapiens [Bavetsias 2016]
- 1-(4-(methylsulfonyl)phenyl)-2-(4-(pyridin-2-yl)thiazol-2-yl)ethan-1-one; Homo sapiens [Bavetsias 2016]
- 1-(4-methoxyphenyl)-N-(2-methyl-2-morpholinopropyl)-3-phenyl-1H-pyrazole-4-carboxamide (compound is a cellular active KDM5B inhibitor that can inhibit MKN45 cell proliferation, wound healing and migration. The compound can bind and stabilize KDM5B and induce the accumulation of H3K4me2/3); Homo sapiens [Zhao 2020]
- 1-phenyl-2-(4-(pyridin-2-yl)thiazol-2-yl)ethan-1-one; Homo sapiens [Bavetsias 2016]
- 2-(((2-((2-(dimethylamino)ethyl)(ethyl)amino)-2-oxoethyl)amino)methyl)-N-ethylisonicotinamide; Homo sapiens [Tumber 2017]
- 2-(((2-((2-(dimethylamino)ethyl)(ethyl)amino)-2-oxoethyl)amino)methyl)-N-methylisonicotinamide; Homo sapiens [Tumber 2017]
- 2-(((2-((2-(dimethylamino)ethyl)(ethyl)amino)-2-oxoethyl)amino)methyl)isonicotinamide (the potent and selective KDM5A-D inhibitor stops cellular demethylation of H3K4me3 at transcription start sites and proliferation of MM1S myeloma cells; the potent and selective KDM5A-D inhibitor stops cellular demethylation of H3K4me3 at transcription start sites and proliferation of MM1S myeloma cells; the potent and selective KDM5A-D inhibitor stops cellular demethylation of H3K4me3 at transcription start sites and proliferation of MM1S myeloma cells. Analysis of enzyme-inhibitor binding structure from crystal structure analysis, overview); Homo sapiens [Tumber 2017]
- 2-(((2-((2-(dimethylamino)ethyl)(ethyl)amino)-2-oxoethyl)amino)methyl)isonicotinic acid; Homo sapiens [Tumber 2017]
- 2-((2-chlorophenyl)(2-(1-methylpyrrolidin-2-yl)-ethoxy)methyl)thieno[3,2-b]pyridine-7-carboxylic acid; Homo sapiens [Horton 2018]
- 2-((3-aminophenyl)(2-(piperidin-1-yl)ethoxy)methyl)thieno[3,2-b]-pyridine-7-carboxylic acid (2-oxoglutarate-competitive inhibition); Homo sapiens [Horton 2018]
- 2-(1-hydroxyvinyl)isonicotinic acid; Homo sapiens [Bavetsias 2016]
- 2-(2-aminothiazol-4-yl)isonicotinamide; Homo sapiens [Bavetsias 2016]
- 2-(2-aminothiazol-4-yl)isonicotinic acid; Homo sapiens [Bavetsias 2016]
- 2-(2-benzamidothiazol-4-yl)isonicotinic acid; Homo sapiens [Bavetsias 2016]
- 2-(2-methylthiazol-4-yl)isonicotinic acid; Homo sapiens [Bavetsias 2016]
- 2-(piperazin-1-ylmethyl)isonicotinic acid (the potent and selective KDM5A-D inhibitor stops cellular demethylation of H3K4me3 at transcription start sites and proliferation of MM1S myeloma cells); Homo sapiens [Tumber 2017]
- 2-(thiazol-4-yl)isonicotinic acid; Homo sapiens [Bavetsias 2016]
- 3-((2-(pyridin-2-yl)-6-(1,2,4,5-tetrahydro-3H-benzo[d]azepin-3-yl)pyrimidin-4-yl)amino)propanoic acid; Homo sapiens [Bavetsias 2016]
- 3-((2-(pyridin-2-yl)-6-(4-(vinylsulfonyl)-1,4-diazepan-1-yl)pyrimidin-4-yl)amino)propanoic acid; Homo sapiens [Horton 2018]
- 3-((6-(4-acryloyl-1,4-diazepan-1-yl)-2-(pyridin-2-yl)-pyrimidin-4-yl)amino)propanoic acid; Homo sapiens [Horton 2018]
- 3-(2-((2-aminoethyl)carbamoyl)pyridin-4-yl)benzoic acid; Homo sapiens [Bavetsias 2016]
- 3-(methylsulfonyl)-N-(4-(pyridin-3-yl)thiazol-2-yl)benzamide; Homo sapiens [Bavetsias 2016]
- 4-((methyl((1-(4-oxo-3,4-dihydropyrido[3,4-d]pyrimidin-8-yl)-1H-pyrazol-4-yl)methyl)amino)methyl)benzonitrile; Homo sapiens [Bavetsias 2016]
- 4-((methyl(2-(1-(4-oxo-3,4-dihydropyrido[3,4-d]pyrimidin-8-yl)-1H-pyrazol-4-yl)ethyl)amino)methyl)benzonitrile; Homo sapiens [Bavetsias 2016]
- 4-(1-(2-(1-(4-oxo-3,4-dihydropyrido[3,4-d]pyrimidin-8-yl)-1H-pyrazol-4-yl)ethyl)piperidin-4-yl)benzonitrile; Homo sapiens [Bavetsias 2016]
- 4-(methylsulfonyl)-N-(4-(pyridin-3-yl)thiazol-2-yl)benzamide; Homo sapiens [Bavetsias 2016]
- 4-(pyridin-3-yl)thiazol-2-amine; Homo sapiens [Bavetsias 2016]
- 8-(((furan-2-ylmethyl)amino)methyl)pyrido[3,4-d]pyrimidin-4(3H)-one; Homo sapiens [Bavetsias 2016]
- 8-((4-(pyridin-2-yl)piperazin-1-yl)methyl)pyrido[3,4-d]pyrimidin-4(3H)-one; Homo sapiens [Bavetsias 2016]
- 8-((4-methylpiperazin-1-yl)methyl)pyrido[3,4-d]pyrimidin-4(3H)-one; Homo sapiens [Bavetsias 2016]
- 8-((4-phenylpiperazin-1-yl)methyl)pyrido[3,4-d]pyrimidin-4(3H)-one; Homo sapiens [Bavetsias 2016]
- 8-((benzylamino)methyl)pyrido[3,4-d]pyrimidin-4(3H)-one; Homo sapiens [Bavetsias 2016]
- 8-((dimethylamino)methyl)pyrido[3,4-d]pyrimidin-4(3H)-one; Homo sapiens [Bavetsias 2016]
- 8-(1-methyl-1H-pyrazol-3-yl)pyrido[3,4-d]pyrimidin-4(3H)-one; Homo sapiens [Bavetsias 2016]
- 8-(1H-pyrazol-1-yl)pyrido[3,4-d]pyrimidin-4(3H)-one; Homo sapiens [Bavetsias 2016]
- 8-(1H-pyrazol-3-yl)pyrido[3,4-d]pyrimidin-4(3H)-one; Homo sapiens [Bavetsias 2016]
- 8-(2-aminothiazol-4-yl)pyrido[3,4-d]pyrimidin-4(3H)-one; Homo sapiens [Bavetsias 2016]
- 8-(4-(((3,4-dichlorobenzyl)(methyl)amino)methyl)-1H-pyrazol-1-yl)pyrido[3,4-d]pyrimidin-4(3H)-one; Homo sapiens [Bavetsias 2016]
- 8-(4-((dimethylamino)methyl)-1H-pyrazol-1-yl)pyrido[3,4-d]pyrimidin-4(3H)-one; Homo sapiens [Bavetsias 2016]
- 8-(4-((methyl(4-(methylsulfonyl)benzyl)amino)methyl)-1H-pyrazol-1-yl)pyrido[3,4-d]pyrimidin-4(3H)-one; Homo sapiens [Bavetsias 2016]
- 8-(4-(2-((4-fluorobenzyl) (methyl)amino)ethyl)-1H-pyrazol-1-yl)pyrido[3,4-d]pyrimidin-4(3H)-one; Homo sapiens [Bavetsias 2016]
- 8-(4-(2-(4-((5-cyclopropyl-1,2,4-oxadiazol-3-yl)methyl)piperidin-1-yl)ethyl)-1H-pyrazol-1-yl)pyrido[3,4-d]pyrimidin-4(3H)-one; Homo sapiens [Bavetsias 2016]
- 8-(4-(2-(4-(2,4-difluorophenyl)piperidin-1-yl)ethyl)-1H-pyrazol-1-yl)pyrido[3,4-d]pyrimidin-4(3H)-one; Homo sapiens [Bavetsias 2016]
- 8-(4-(2-(4-(2-chlorophenyl)piperidin-1-yl)ethyl)-1H-pyrazol-1-yl)pyrido[3,4-d]pyrimidin-4(3H)-one; Homo sapiens [Bavetsias 2016]
- 8-(4-(2-(4-(3,4-dichlorobenzyl)piperidin-1-yl)ethyl)-1H-pyrazol-1-yl)pyrido[3,4-d]pyrimidin-4(3H)-one; Homo sapiens [Bavetsias 2016]
- 8-(4-(2-(4-(3,5-dichlorophenyl)piperidin-1-yl)ethyl)-1H-pyrazol-1-yl)pyrido[3,4-d]pyrimidin-4(3H)-one (substitution from C4 of the pyrazole moiety allows access to the histone peptide substrate binding site, incorporation of a conformationally constrained 4-phenylpiperidine linker gives derivatives such as 8-(4-(2-(4-(3-chlorophenyl)piperidin-1-yl)ethyl)-1H-pyrazol-1-yl)pyrido[3,4-d]pyrimidin-4(3H)-one which demonstrates equipotent activity versus the KDM4 (JMJD2) and KDM5 (JARID1) subfamily demethylases, selectivity over representative exemplars of the KDM2, KDM3, and KDM6 subfamilies, and cellular permeability in the Caco-2 assay); Homo sapiens [Bavetsias 2016]
- 8-(4-(2-(4-(3,5-difluorophenyl)piperidin-1-yl)ethyl)-1H-pyrazol-1-yl)pyrido[3,4-d]pyrimidin-4(3H)-one; Homo sapiens [Bavetsias 2016]
- 8-(4-(2-(4-(3-(trifluoromethyl)phenyl)piperidin-1-yl)ethyl)-1H-pyrazol-1-yl)pyrido[3,4-d]pyrimidin-4(3H)-one; Homo sapiens [Bavetsias 2016]
- 8-(4-(2-(4-(3-chlorophenyl)piperidin-1-yl)ethyl)-1H-pyrazol-1-yl)pyrido[3,4-d]pyrimidin-4(3H)-one (substitution from C4 of the pyrazole moiety allows access to the histone peptide substrate binding site, incorporation of a conformationally constrained 4-phenylpiperidine linker gives derivatives such as 8-(4-(2-(4-(3-chlorophenyl)piperidin-1-yl)ethyl)-1H-pyrazol-1-yl)pyrido[3,4-d]pyrimidin-4(3H)-one which demonstrates equipotent activity versus the KDM4 (JMJD2) and KDM5 (JARID1) subfamily demethylases, selectivity over representative exemplars of the KDM2, KDM3, and KDM6 subfamilies, cellular permeability in the Caco-2 assay, and inhibition of H3K9Me3 and H3K4Me3 demethylation in a cell-based assay); Homo sapiens [Bavetsias 2016]
- 8-(4-(2-(4-(3-methoxybenzyl)piperidin-1-yl)ethyl)-1H-pyrazol-1-yl)pyrido[3,4-d]pyrimidin-4(3H)-one; Homo sapiens [Bavetsias 2016]
- 8-(4-(2-(4-(4-(methylsulfonyl)phenyl)piperidin-1-yl)ethyl)-1H-pyrazol-1-yl)pyrido[3,4-d]pyrimidin-4(3H)-one; Homo sapiens [Bavetsias 2016]
- 8-(4-(2-(4-(4-(trifluoromethyl)benzyl)piperidin-1-yl)ethyl)-1H-pyrazol-1-yl)pyrido[3,4-d]pyrimidin-4(3H)-one; Homo sapiens [Bavetsias 2016]
- 8-(4-(2-(4-(4-chlorobenzyl)piperidin-1-yl)ethyl)-1H-pyrazol-1-yl)pyrido[3,4-d]pyrimidin-4(3H)-one; Homo sapiens [Bavetsias 2016]
- 8-(4-(2-(4-(4-chlorophenyl)piperidin-1-yl)ethyl)-1H-pyrazol-1-yl)pyrido[3,4-d]pyrimidin-4(3H)-one; Homo sapiens [Bavetsias 2016]
- 8-(4-(2-(4-(4-fluorobenzyl)piperidin-1-yl)ethyl)-1H-pyrazol-1-yl)pyrido[3,4-d]pyrimidin-4(3H)-one; Homo sapiens [Bavetsias 2016]
- 8-(4-(2-(4-(4-fluorophenyl)piperidin-1-yl)ethyl)-1H-pyrazol-1-yl)pyrido[3,4-d]pyrimidin-4(3H)-one; Homo sapiens [Bavetsias 2016]
- 8-(4-(2-(4-(4-methoxyphenyl)piperidin-1-yl)ethyl)-1H-pyrazol-1-yl)pyrido[3,4-d]pyrimidin-4(3H)-one; Homo sapiens [Bavetsias 2016]
- 8-(4-(2-(4-(benzo[d][1,3]dioxol-5-ylmethyl)piperidin-1-yl)ethyl)-1H-pyrazol-1-yl)pyrido[3,4-d]pyrimidin-4(3H)-one; Homo sapiens [Bavetsias 2016]
- 8-(4-(2-(4-(pyridin-3-ylmethyl)piperidin-1-yl)ethyl)-1H-pyrazol-1-yl)pyrido[3,4-d]pyrimidin-4(3H)-one; Homo sapiens [Bavetsias 2016]
- 8-(4-(2-(4-(pyridin-4-yl)piperidin-1-yl)ethyl)-1H-pyrazol-1-yl)pyrido[3,4-d]pyrimidin-4(3H)-one; Homo sapiens [Bavetsias 2016]
- 8-(4-(2-(4-(thiophen-2-yl)piperidin-1-yl)ethyl)-1H-pyrazol-1-yl)pyrido[3,4-d]pyrimidin-4(3H)-one; Homo sapiens [Bavetsias 2016]
- 8-(4-(2-(4-benzylpiperidin-1-yl)ethyl)-1H-pyrazol-1-yl)pyrido[3,4-d]pyrimidin-4(3H)-one; Homo sapiens [Bavetsias 2016]
- 8-(4-(2-(4-phenylpiperidin-1-yl)ethyl)-1H-pyrazol-1-yl)pyrido[3,4-d]pyrimidin-4(3H)-one; Homo sapiens [Bavetsias 2016]
- 8-(4-(hydroxymethyl)-1H-pyrazol-1-yl)pyrido[3,4-d]pyrimidin-4(3H)-one; Homo sapiens [Bavetsias 2016]
- 8-(4-(piperidin-1-ylmethyl)-1H-pyrazol-1-yl)pyrido[3,4-d]pyrimidin-4(3H)-one; Homo sapiens [Bavetsias 2016]
- 8-(4-(pyrrolidin-1-ylmethyl)-1H-pyrazol-1-yl)pyrido[3,4-d]pyrimidin-4(3H)-one; Homo sapiens [Bavetsias 2016]
- 8-(piperidin-1-ylmethyl)pyrido[3,4-d]pyrimidin-4(3H)-one; Homo sapiens [Bavetsias 2016]
- 8-(thiazol-4-yl)pyrido[3,4-d]pyrimidin-4(3H)-one; Homo sapiens [Bavetsias 2016]
- 8-chloropyrido[3,4-d]pyrimidin-4(3H)-one; Homo sapiens [Bavetsias 2016]
- Cd2+ (at 0.001-0.005 mM, cadmium increases global histone H3 methylation, H3K4me3 and H3K9me2, by inhibiting the activities of histone demethylases, and aberrant histone methylation that occurs early (48 h) and at 4 weeks is associated with cadmium-induced transformation of BEAS-2B cells at the early stage; at 0.001-0.005 mM, cadmium induces histone H3 lysine methylation by inhibiting histone demethylase activity on H3K4 and H3K9. Cadmium increases global histone H3 methylation, H3K4me3 and H3K9me2, by inhibiting the activities of histone demethylases, and aberrant histone methylation that occurs early (48 h) and at 4 weeks is associated with cadmium-induced transformation of BEAS-2B cells at the early stage); Homo sapiens [Xiao 2015]
- CPI-455; Homo sapiens [Horton 2018]
- EDTA; Homo sapiens [Iwase 2007]
- ethyl 1-[3-[(4-methoxybenzene-1-sulfonyl)amino]benzoyl]prolinate (upon treatment with 30 microM, a strong increase of cells in G2/M and of the subG1 fraction is noted); Homo sapiens [Pippa 2019]
- ethyl 2-(((2-((2-(dimethylamino)ethyl)(ethyl)amino)-2-oxoethyl)amino)methyl)isonicotinate; Homo sapiens [Tumber 2017]
- ethyl 2-([(2-([2-(dimethylamino)ethyl](ethyl)amino)-2-oxoethyl)amino]methyl)pyridine-4-carboxylate (KDM5-C70); Homo sapiens [Horton 2018]
- ethyl 2-[3-[(4-methoxybenzene-1-sulfonyl)amino]benzoyl]benzoate (compound can selectively inhibit KDM5 enzymes and is capable of increasing sensitivity of breast cancer cells to ionizing radiation and radiation-induced damage. The compound does not show any significant effect on cell cycle); Homo sapiens [Pippa 2019]
- GSK-J1 (a selective inhibitor of the KDM6/KDM5 subfamilies. Docking study and identification of critical residues for binding of the inhibitor to the reconstituted KDM5 Jumonji domain; a selective inhibitor of the KDM6/KDM5 subfamilies. Docking study and identification of critical residues for binding of the inhibitor to the reconstituted KDM5 Jumonji domain. GSK-J1 inhibits the demethylase activity of KDM5C with 8.5fold increased potency compared with that of KDM5B at 1 mM 2-oxoglutarate. Also inhibits the enzyme mutant KDM5BDELTAAP; a selective inhibitor of the KDM6/KDM5 subfamilies. Docking study and identification of critical residues for binding of the inhibitor to the reconstituted KDM5 Jumonji domain. GSK-J1 inhibits the demethylase activity of KDM5C with 8.5fold increased potency compared with that of KDM5B at 1 mM 2-oxoglutarate. Also inhibits the enzyme mutant KDM5CDELTAAP); Homo sapiens [Horton 2016]
- JIB 04 (inhibitor is active against native and temozolomide-resistant glioblastoma cells. GSK J4, inhibitor of lysine demethylase KDM6B, EC 1.14.11.68, and JIB 04 strongly synergize and are a potent combination against temozolomide-resistant glioblastoma cells); Homo sapiens [Romani 2019]
- JIB-04 (a pan-inhibitor of the Jumonji demethylase superfamily; a pan-inhibitor of the Jumonji demethylase superfamily, that is about 8fold more potent against KDM5B than against KDM5C. Also inhibits the enzyme mutant KDM5BDELTAAP; a pan-inhibitor of the Jumonji demethylase superfamily, that is about 8fold more potent against KDM5B than against KDM5C. Also inhibits the enzyme mutant KDM5CDELTAAP); Homo sapiens [Horton 2016]

References:
[Klose 2007] Klose, R.J.; Yan, Q.; Tothova, Z.; Yamane, K.; Erdjument-Bromage, H.; Tempst, P.; Gilliland, D.G.; Zhang, Y.; Kaelin, W.G. The retinoblastoma binding protein RBP2 is an H3K4 demethylase (2007), Cell, 128, 889-900.
[Yamane 2007] Yamane, K.; Tateishi, K.; Klose, R.J.; Fang, J.; Fabrizio, L.A.; Erdjument-Bromage, H.; Taylor-Papadimitriou, J.; Tempst, P.; Zhang, Y. PLU-1 is an H3K4 demethylase involved in transcriptional repression and breast cancer cell proliferation (2007), Mol. Cell, 25, 801-812.
[Lloret-Llinares 2008a] Lloret-Llinares, M.; Carre, C.; Vaquero, A.; de Olano, N.; Azorin, F. Characterization of Drosophila melanogaster JmjC+N histone demethylases (2008), Nucleic Acids Res., 36, 2852-2863.
[Xiang 2007] Xiang, Y.; Zhu, Z.; Han, G.; Ye, X.; Xu, B.; Peng, Z.; Ma, Y.; Yu, Y.; Lin, H.; Chen, A.P.; Chen, C.D. JARID1B is a histone H3 lysine 4 demethylase up-regulated in prostate cancer (2007), Proc. Natl. Acad. Sci. USA, 104, 19226-19231.
[Spedaletti 2008a] Spedaletti, V.; Polticelli, F.; Capodaglio, V.; Schinina, M.E.; Stano, P.; Federico, R.; Tavladoraki, P. Characterization of a lysine-specific histone demethylase from Arabidopsis thaliana (2008), Biochemistry, 47, 4936-4947.
[Kavi 2009] Kavi, H.H.; Birchler, J.A. Drosophila KDM2 is a H3K4me3 demethylase regulating nucleolar organization (2009), BMC Res. Notes, 2, 217.
[Dey 2008] Dey, B.; Stalker, L.; Schnerch, A.; Bhatia, M.; Taylor-Papidimitriou, J.; Wynder, C. The histone demethylase KDM5b/JARID1b plays a role in cell fate decisions by blocking terminal differentiation (2008), Mol. Cell. Biol., 28, 5312-5327.
[Lee 2009] Lee, N.; Erdjument-Bromage, H.; Tempst, P.; Jones, R.S.; Zhang, Y. The H3K4 demethylase lid associates with and inhibits histone deacetylase Rpd3 (2009), Mol. Cell. Biol., 29, 1401-1410.
[Lopez-Bigas 2008] Lopez-Bigas, N.; Kisiel, T.; DeWaal, D.; Holmes, K.; Volkert, T.; Gupta, S.; Love, J.; Murray, H.; Young, R.; Benevolenskaya, E. Genome-wide analysis of the H3K4 histone demethylase RBP2 reveals a transcriptional program controlling differentiation (2008), Mol. Cell, 31, 520-530.
[Lee 2008] Lee, J.; Thompson, J.; Botuyan, M.; Mer, G. Distinct binding modes specify the recognition of methylated histones H3K4 and H4K20 by JMJD2A-tudor (2008), Nat. Struct. Mol. Biol., 15, 109-111.
[Janzer 2012] Janzer, A.; Stamm, K.; Becker, A.; Zimmer, A.; Buettner, R.; Kirfel, J. The H3K4me3 histone demethylase Fbxl10 is a regulator of chemokine expression, cellular morphology, and the metabolome of fibroblasts (2012), J. Biol. Chem., 287, 30984-30992.
[Chen 2013] Chen, Q.; Chen, X.; Wang, Q.; Zhang, F.; Lou, Z.; Zhang, Q.; Zhou, D.X. Structural basis of a histone H3 lysine 4 demethylase required for stem elongation in rice (2013), PLoS Genet., 9, e1003239.
[El Mansouri 2014] El Mansouri, F.; Nebbaki, S.; Kapoor, M.; Afif, H.; Martel-Pelletier, J.; Pelletier, J.; Benderdour, M.; Fahmi, H. Lysine-specific demethylase 1-mediated demethylation of histone H3 lysine 9 contributes to interleukin 1beta-induced microsomal prostaglandin E synthase 1 expression in human osteoarthritic chondrocytes (2014), Arthritis Res. Ther., 16, R113 .
[Ryu 2014] Ryu, H.; Ahn, S. Yeast histone H3 lysine 4 demethylase Jhd2 regulates mitotic ribosomal DNA condensation (2014), BMC Biol., 12, 75 .
[Tumber 2017] Tumber, A.; Nuzzi, A.; Hookway, E.S.; Hatch, S.B.; Velupillai, S.; Johansson, C.; Kawamura, A.; Savitsky, P.; Yapp, C.; Szykowska, A.; Wu, N.; Bountra, C.; Strain-Damerell, C.; Burgess-Brown, N.A.; Ruda, G.F.; Fedorov, O.; Munro, S.; England, K.S.; Nowak, R.P.; Schofield, C.J.; La Thangue, N.B.; Pawlyn, C. Potent and selective KDM5 inhibitor stops cellular demethylation of H3K4me3 at transcription start sites and proliferation of MM1S myeloma cells (2017), Cell Chem. Biol., 24, 371-380 .
[Zhao 2016] Zhao, D.; Zhang, Q.; Liu, Y.; Li, X.; Zhao, K.; Ding, Y.; Li, Z.; Shen, Q.; Wang, C.; Li, N.; Cao, X. H3K4me3 demethylase Kdm5a is required for NK cell activation by associating with p50 to suppress SOCS1 (2016), Cell Rep., 15, 288-299 .
[Yu 2017] Yu, X.; Chen, H.; Zuo, C.; Jin, X.; Yin, Y.; Wang, H.; Jin, M.; Ozato, K.; Xu, S. Chromatin remodeling demethylating H3K4me3 of type I IFNs gene by Rbp2 through interacting with Piasy for transcriptional attenuation (2017), FASEB J., 32, 552-567 .
[Shen 2014] Shen, Y.; Conde E Silva, N.; Audonnet, L.; Servet, C.; Wei, W.; Zhou, D.X. Over-expression of histone H3K4 demethylase gene JMJ15 enhances salt tolerance in Arabidopsis (2014), Front. Plant Sci., 5, 290 .
[Nishibuchi 2014] Nishibuchi, G.; Shibata, Y.; Hayakawa, T.; Hayakawa, N.; Ohtani, Y.; Sinmyozu, K.; Tagami, H.; Nakayama, J. Physical and functional interactions between the histone H3K4 demethylase KDM5A and the nucleosome remodeling and deacetylase (NuRD) complex (2014), J. Biol. Chem., 289, 28956-28970 .
[Horton 2016] Horton, J.R.; Engstrom, A.; Zoeller, E.L.; Liu, X.; Shanks, J.R.; Zhang, X.; Johns, M.A.; Vertino, P.M.; Fu, H.; Cheng, X. Characterization of a linked Jumonji domain of the KDM5/JARID1 family of histone H3 lysine 4 demethylases (2016), J. Biol. Chem., 291, 2631-2646 .
[Bavetsias 2016] Bavetsias, V.; Lanigan, R.M.; Ruda, G.F.; Atrash, B.; McLaughlin, M.G.; Tumber, A.; Mok, N.Y.; Le Bihan, Y.V.; Dempster, S.; Boxall, K.J.; Jeganathan, F.; Hatch, S.B.; Savitsky, P.; Velupillai, S.; Krojer, T.; England, K.S.; Sejberg, J.; Thai, C.; Donovan, A.; Pal, A.; Scozzafava, G.; Bennett, J.M.; Kawamu, A. 8-Substituted pyrido[3,4-d]pyrimidin-4(3H)-one derivatives as potent, cell permeable, KDM4 (JMJD2) and KDM5 (JARID1) histone lysine demethylase inhibitors (2016), J. Med. Chem., 59, 1388-1409 .
[Yokoo 2014] Yokoo, T.; Saito, H.; Yoshitake, Y.; Xu, Q.; Asami, T.; Tsukiyama, T.; Teraishi, M.; Okumoto, Y.; Tanisaka, T. Se14, encoding a JmjC domain-containing protein, plays key roles in long-day suppression of rice flowering through the demethylation of H3K4me3 of RFT1 (2014), PLoS ONE, 9, e96064 .
[Soloveychik 2016] Soloveychik, M.; Xu, M.; Zaslaver, O.; Lee, K.; Narula, A.; Jiang, R.; Rosebrock, A.P.; Caudy, A.A.; Meneghini, M.D. Mitochondrial control through nutritionally regulated global histone H3 lysine-4 demethylation (2016), Sci. Rep., 6, 37942 .
[Xiao 2015] Xiao, C.; Liu, Y.; Xie, C.; Tu, W.; Xia, Y.; Costa, M.; Zhou, X. Cadmium induces histone H3 lysine methylation by inhibiting histone demethylase activity (2015), Toxicol. Sci., 145, 80-89 .
[Lan 2008] Lan, F.; Nottke, A.C.; Shi, Y. Mechanisms involved in the regulation of histone lysine demethylases (2008), Curr. Opin. Cell Biol., 20, 316-325 .
[Polytarchou 2008] Polytarchou, C.; Pfau, R.; Hatziapostolou, M.; Tsichlis, P. The JmjC domain histone demethylase Ndy1 regulates redox homeostasis and protects cells from oxidative stress (2008), Mol. Cell. Biol., 28, 7451-7464 .
[Cui 2013] Cui, X.; Jin, P.; Cui, X.; Gu, L.; Lu, Z.; Xue, Y.; Wei, L.; Qi, J.; Song, X.; Luo, M.; An, G.; Cao, X. Control of transposon activity by a histone H3K4 demethylase in rice (2013), Proc. Natl. Acad. Sci. USA, 110, 1953-1958 .
[Spedaletti 2008b] Spedaletti, V.; Polticelli, F.; Capodaglio, V.; Schinina, M.E.; Stano, P.; Federico, R.; Tavladoraki, P. Characterization of a lysine-specific histone demethylase from Arabidopsis thaliana (2008), Biochemistry, 47, 4936-4947 .
[Iwase 2007] Iwase, S.; Lan, F.; Bayliss, P.; de la Torre-Ubieta, L.; Huarte, M.; Qi, H.H.; Whetstine, J.R.; Bonni, A.; Roberts, T.M.; Shi, Y. The X-linked mental retardation gene SMCX/JARID1C defines a family of histone H3 lysine 4 demethylases (2007), Cell, 128, 1077-1088 .
[Horton 2018] Horton, J.R.; Woodcock, C.B.; Chen, Q.; Liu, X.; Zhang, X.; Shanks, J.; Rai, G.; Mott, B.T.; Jansen, D.J.; Kales, S.C.; Henderson, M.J.; Cyr, M.; Pohida, K.; Hu, X.; Shah, P.; Xu, X.; Jadhav, A.; Maloney, D.J.; Hall, M.D.; Simeonov, A.; Fu, H.; Vertino, P.M.; Cheng, X. Structure-based engineering of irreversible inhibitors against histone lysine demethylase KDM5A (2018), J. Med. Chem., 61, 10588-10601 .
[Longbotham 2019] Longbotham, J.; Chio, C.; Dharmarajan, V.; Trnka, M.; Torres, I.; Goswami, D.; Ruiz, K.; Burlingame, A.; Griffin, P.; Fujimori, D. Histone H3 binding to the PHD1 domain of histone demethylase KDM5A enables active site remodeling (2019), Nat. Commun., 10, 94 .
[Ciccone 2009] Ciccone, D.N.; Su, H.; Hevi, S.; Gay, F.; Lei, H.; Bajko, J.; Xu, G.; Li, E.; Chen, T. KDM1B is a histone H3K4 demethylase required to establish maternal genomic imprints (2009), Nature, 461, 415-418 .
[Yang 2012] Yang, H.; Mo, H.; Fan, D.; Cao, Y.; Cui, S.; Ma, L. Overexpression of a histone H3K4 demethylase, JMJ15, accelerates flowering time in Arabidopsis (2012), Plant Cell Rep., 31, 1297-1308 .
[Yang 2010] Yang, W.; Jiang, D.; Jiang, J.; He, Y. A plant-specific histone H3 lysine 4 demethylase represses the floral transition in Arabidopsis (2010), Plant J., 62, 663-673 .
[Petronikolou 2020] Petronikolou, N.; Longbotham, J.E.; Fujimori, D.G. Extended recognition of the histone H3 tail by histone demethylase KDM5A (2020), Biochemistry, 59, 647-651 .
[Romani 2019] Romani, M.; Daga, A.; Forlani, A.; Pistillo, M.P.; Banelli, B. Targeting of histone demethylases KDM5A and KDM6B inhibits the proliferation of temozolomide-resistant glioblastoma cells (2019), Cancers (Basel), 11, 878 .
[Zhao 2020] Zhao, B.; Liang, Q.; Ren, H.; Zhang, X.; Wu, Y.; Zhang, K.; Ma, L.; Zheng, Y.; Liu, H. Discovery of pyrazole derivatives as cellular active inhibitors of histone lysine specific demethylase 5B (KDM5B/JARID1B) (2020), Eur. J. Med. Chem., 192, 112161 .
[Pippa 2019] Pippa, S.; Mannironi, C.; Licursi, V.; Bombardi, L.; Colotti, G.; Cundari, E.; Mollica, A.; Coluccia, A.; Naccarato, V.; La Regina, G.; Silvestri, R.; Negri, R. Small molecule inhibitors of KDM5 histone demethylases increase the radiosensitivity of breast cancer cells overexpressing JARID1B (2019), Molecules, 24, 1739 .